MNXR99335: Beta oxidation of fatty acid

Reaction: NADH (MNXM10) + acetyl-CoA (MNXM1104266) + C16:4 fatty acyl-coa, derived from C18:4 (MNXM162824) = C18:5 fatty acyl-coa, derived from C20:5 (MNXM163335) + CoA (MNXM727276) + NAD(+) (MNXM8) + H2O (WATER)
Not balanced or not checked.

The same reaction in each source database:
- BiGG FAOXC185_3Z_6Z_9Z_12Z_15Zm (Beta oxidation of fatty acid): Acetyl-CoA + H+ + Nicotinamide adenine dinucleotide - reduced + C16:4 fatty acyl-coa, derived from C18:4 = Coenzyme A + H2O H2O + Nicotinamide adenine dinucleotide + C18:5 fatty acyl-coa, derived from C20:5
- BiGG FAOXC185_3Z_6Z_9Z_12Z_15Zx (Beta oxidation of fatty acid): Acetyl-CoA + H+ + Nicotinamide adenine dinucleotide - reduced + C16:4 fatty acyl-coa, derived from C18:4 = Coenzyme A + H2O H2O + Nicotinamide adenine dinucleotide + C18:5 fatty acyl-coa, derived from C20:5
